Pathway figure: Changes in the Adult GluN2B Associated Proteome following Adolescent Intermittent Ethanol Exposure
Paper: Changes in the Adult GluN2B Associated Proteome following Adolescent Intermittent Ethanol Exposure. H. Scott Swartzwelder, et al. PLoS One. 2016;11(5):e0155951. PMC4877005, Fig 2
Text mining of the figure suggests these Homo sapiens genes: ANK2, SPTBN1, EPB41L3, NCAM1, AP2A2, SPTBN2, SPTAN1, VCP, NEFH, CNP, ACTN1, ACTN2, PLEC, NSF, ACTN4, CAMK2B, FSCN1

Caption: (A) Modified diagram of protein interactions identified using Ingenuity pathway analysis (IPA). Analysis was performed on significantly changed synaptic/S3 proteins by AIE (see ). Color represent if the protein was increased (red) by AIE or decreased (green) by AIE. Specific signaling pathways were also identified with their protein connections: (B) Actin Cytoskeleton Signaling, (C) Integrin Signaling and, (D) Calcium Signaling.
